NT5DC3
Organism: Homo sapiens
Identifier: Q86UY8
Protein name: 5'-nucleotidase domain-containing protein 3

Regulation collected from pathway and interaction resources:
AR (Androgen receptor) regulates transcription of NT5DC3 [HTRIdb; PMID 20610535]
FOXP3 (Forkhead box protein P3) regulates transcription of NT5DC3 [HTRIdb; PMID 20554955]

Intercellular roles and location: intracellular, secreted